# 3'-phosphoadenylyl-sulfate:OA-6129-B1 sulfotransferase
KEGG reaction R10751

Equation
3'-Phosphoadenylyl sulfate + OA-6129 B1 <=> Adenosine 3',5'-bisphosphate + OA-6129 C

Compounds
- 3'-Phosphoadenylyl sulfate (C00053, C10H15N5O13P2S)
- Adenosine 3',5'-bisphosphate (C00054, C10H15N5O10P2)
- OA-6129 B1 (C17373, C20H31N3O8S)
- OA-6129 C (C20814, C20H31N3O11S2)

Substrate-product pairs
- 3'-Phosphoadenylyl sulfate / Adenosine 3',5'-bisphosphate (RC00007)
- OA-6129 B1 / OA-6129 C (RC00518)

Pathways
- Carbapenem biosynthesis (map00332)
- Biosynthesis of secondary metabolites (map01110)

Enzymes
- (EC 2.8.2.-)

Orthologs
- putative sulfotransferase (cmmSu, K18571)

Comment
- putative PAPS-dependent sulfotransferase
- not yet characterized sufficiently

References
- Li R et al. Identification and characterization of the carbapenem MM 4550 and its gene cluster in Streptomyces argenteolus ATCC 11009. Chembiochem 15:320-31 (2014) PMID:24420617
